hoxb1a (ZFIN:ZDB-GENE-990415-101)
GO-CAM causal activity model. Organism: Danio rerio.

Annotated activities:
- hoxb1a acts causally upstream of or within rhombomere 4 development [PMID 17651720]
- hoxb1a acts causally upstream of or within cell migration in hindbrain [PMID 24902847]
- hoxb1a acts causally upstream of or within hindbrain maturation [PMID 24902847]
- hoxb1a acts causally upstream of or within facial nucleus development [PMID 24902847]
- hoxb1a acts causally upstream of or within rhombomere 4 morphogenesis [PMID 24902847]
- hoxb1a acts causally upstream of or within facial nerve development [PMID 11973267]
- hoxb1a has sequence-specific DNA binding [PMID 24480644]